Protein lipoylation via endogenous pathway in Prochlorococcus marinus (strain MIT 9215)

Class: Protein modification

Sub-pathway: protein N(6)-(lipoyl)lysine from octanoyl-[acyl-carrier-protein]
Step 1 of 2: Octanoyltransferase, gene lipB (P9215_04781), UniProt A8G3B3, EC 2.3.1.181
  octanoyl-[ACP] + L-lysyl-[protein] = N(6)-octanoyl-L-lysyl-[protein] + holo-[ACP] + H(+) [RHEA:17665]
  Location: Cytoplasm
  Evidence for the pathway: by sequence model
Step 2 of 2: Lipoyl synthase, gene lipA (P9215_17821), UniProt A8G714, EC 2.8.1.8
  [[Fe-S] cluster scaffold protein carrying a second [4Fe-4S](2+) cluster] + N(6)-octanoyl-L-lysyl-[protein] + 2 oxidized [2Fe-2S]-[ferredoxin] + 2 S-adenosyl-L-methionine + 4 H(+) = [[Fe-S] cluster scaffold protein] + N(6)-[(R)-dihydrolipoyl]-L-lysyl-[protein] + 4 Fe(3+) + 2 hydrogen sulfide + 2 5'-deoxyadenosine + 2 L-methionine + 2 reduced [2Fe-2S]-[ferredoxin] [RHEA:16585]
  Cofactors: [4Fe-4S] cluster
  Location: Cytoplasm
  Function: Catalyzes the radical-mediated insertion of two sulfur atoms into the C-6 and C-8 positions of the octanoyl moiety bound to the lipoyl domains of lipoate-dependent enzymes, thereby converting the octanoylated domains into lipoylated derivatives.
  Evidence for the pathway: by sequence model
